Organism: Mus musculus

Receptors in cell-cell communication lists:
Cxcr4 (C-X-C chemokine receptor type 4): listed by Baccin 2020, Cain 2020, CellTalkDB, ConnectomeDB2025, LIANA mouse consensus, Skelly 2018; secreted ligand; curators' verdict: not expressed; PMID 18037996
A0A0R4J0N8: listed by OmniPath ligrecextra; PMID 18037996

Ligand: Cel
Protein name: Bile salt-activated lipase